A compound

[Properties]
Formula: C25H42N2O
Exact mass: 386.3297
Mol weight: 386.61

[Classification]
Phytochemical compounds > Alkaloids > Alkaloids derived by amination reactions > Steroid alkaloids

This compound is Cyclobuxine D.
KEGG compound C10797
Also called: Cyclobuxine

[Cross-references]
CAS: 2241-90-9
PubChem: 12980
ChEBI: 3999
KNApSAcK: C00002244
J-GLOBAL: J7.374A
